cathepsin P
KEGG ortholog K09599
Symbol: CTSP
EC: 3.4.22.-

Pathways
Lysosome (map04142)

Functional classification
KEGG Orthology (KO) > Brite Hierarchies > Protein families: metabolism > Peptidases and inhibitors
Peptidases and inhibitors > Cysteine peptidases > Family C1: papain family

Genes in model organisms
Mus musculus (house mouse): Ctsj
Rattus norvegicus (rat): Ctsj

References
Mason RW et al. Expression and characterization of cathepsin P. Biochem J 378:657-63 (2004) doi:10.1042/BJ20031548
